2-Oxo-Acids (cpd28656) in ModelSEED biochemistry

Formed in:
- H2O + O2 + Amino-Acids-20 <=> NH3 + H2O2 + 2-Oxo-Acids (rxn27961, EC 1.4.3.2)
Consumed in:
- 2-Oxo-Acids <=> CO2 + Aldehydes (rxn28117, EC 4.1.1.1)
- L-Methionine + 2-Oxo-Acids <=> 4-methylthio 2-oxobutyrate + Amino-Acids-20 (rxn28265, EC 2.6.1.-)